Candidate Homo sapiens genes, from OCR of the figure and alias matching: IRF6, DEGS1, PAEP, PREP, PTPN22

Caption: (A) As temperatures increase (e.g., from 30°C to 37°C), unknown sensor(s) trigger the RIP pathway bind σE to RseA on the inner membrane. σE is then incorporated into RNAP to activate (solid lines) the expression of luxR and QS. (B) When temperatures increase to higher, unpermitted conditions (e.g., 42°C), RIP signaling releases the inner membrane bound σE to activate the expression of rpoH or other factors, which initiates the response to heat stress to improve survival and switch off the expression of LuxR and QS (dashed lines). The rpoE-resABC and luxR loci are shown. The temperature-dependent σE switch, which can turn luxR expression on/off by interacting with AphA/LuxR, is highlighted with red arrows and bar-ended lines. Factors that may be involved in RIP signaling are shown and discussed in the text.
Paper: A σE-Mediated Temperature Gauge Controls a Switch from LuxR-Mediated Virulence Gene Expression to Thermal Stress Adaptation in Vibrio alginolyticus . Dan Gu, et al. PLoS Pathog. 2016 Jun;12(6):e1005645. PMC4890791, F9
Pathway figure: A σE-Mediated Temperature Gauge Controls a Switch from LuxR-Mediated Virulence Gene Expression to Thermal Stress Adaptation in Vibrio alginolyticus
